Organism: Homo sapiens
Source: CellChatDB v2

Ligand -> receptor pairs (+ joins subunits):
1. PRSS3 -> F2R (secreted signaling; KEGG: hsa04080)
2. CTSG -> F2R (secreted signaling; KEGG: hsa04080)
3. F2 -> F2R (secreted signaling; KEGG: hsa04080)
4. PLG -> F2R (secreted signaling; KEGG: hsa04080)
5. GZMA -> F2R (secreted signaling; KEGG: hsa04080)
6. PRSS2 -> F2R (secreted signaling; KEGG: hsa04080)
7. PRSS1 -> F2R (secreted signaling; KEGG: hsa04080)
8. PRSS3 -> F2RL1 (secreted signaling; KEGG: hsa04080)
9. CTSG -> F2RL1 (secreted signaling; KEGG: hsa04080)
10. F2 -> F2RL1 (secreted signaling; KEGG: hsa04080)
11. PLG -> F2RL1 (secreted signaling; KEGG: hsa04080)
12. GZMA -> F2RL1 (secreted signaling; KEGG: hsa04080)
13. PRSS2 -> F2RL1 (secreted signaling; KEGG: hsa04080)
14. PRSS1 -> F2RL1 (secreted signaling; KEGG: hsa04080)
15. PRSS3 -> F2RL2 (secreted signaling; KEGG: hsa04080)
16. CTSG -> F2RL2 (secreted signaling; KEGG: hsa04080)
17. F2 -> F2RL2 (secreted signaling; KEGG: hsa04080)
18. PLG -> F2RL2 (secreted signaling; KEGG: hsa04080)
19. GZMA -> F2RL2 (secreted signaling; KEGG: hsa04080)
20. PRSS2 -> F2RL2 (secreted signaling; KEGG: hsa04080)
21. PRSS1 -> F2RL2 (secreted signaling; KEGG: hsa04080)
22. PRSS3 -> F2RL3 (secreted signaling; KEGG: hsa04080)
23. CTSG -> F2RL3 (secreted signaling; KEGG: hsa04080)
24. F2 -> F2RL3 (secreted signaling; KEGG: hsa04080)
25. GZMA -> F2RL3 (secreted signaling; KEGG: hsa04080)
26. PLG -> F2RL3 (secreted signaling; KEGG: hsa04080)
27. PRSS2 -> F2RL3 (secreted signaling; KEGG: hsa04080)
28. PRSS1 -> F2RL3 (secreted signaling; KEGG: hsa04080)
29. PRSS3 -> PARD3 (secreted signaling; KEGG: hsa04080)
30. CTSG -> PARD3 (secreted signaling; KEGG: hsa04080)
31. F2 -> PARD3 (secreted signaling; KEGG: hsa04080)
32. GZMA -> PARD3 (secreted signaling; KEGG: hsa04080)
33. PLG -> PARD3 (secreted signaling; KEGG: hsa04080)
34. PRSS2 -> PARD3 (secreted signaling; KEGG: hsa04080)
35. PRSS1 -> PARD3 (secreted signaling; KEGG: hsa04080)

Ligand-side genes: CTSG (Cathepsin G); F2 (Prothrombin); GZMA (Granzyme A); PLG (Plasminogen); PRSS1 (Serine protease 1); PRSS2 (Trypsin-2); PRSS3 (Trypsin-3)
Receptor genes: F2R (Proteinase-activated receptor 1); F2RL1 (Proteinase-activated receptor 2); F2RL2 (Proteinase-activated receptor 3); F2RL3 (Proteinase-activated receptor 4); PARD3 (Partitioning defective 3 homolog)

Signalling family: PARs signalling